MNXR97904: Endotoxin Synthesis (myristoyl transferase)

Reaction: myristoyl-[acyl-carrier protein] (MNXM728548) + KDO(2)-lipid IV(A) with palmitoleoyl (MNXM738560) = Cold adapted KDO(2)-lipid (A) (MNXM738728) + acyl carrier protein
Not balanced or not checked.

The same reaction in each source database:
- BiGG EDTXS4 (Endotoxin Synthesis (myristoyl transferase)): Acyl carrier protein + Cold adapted KDO(2)-lipid (A) = KDO(2)-lipid IV(A) with palmitoleoyl + Myristoyl-ACP (n-C14:0ACP)
